Organism: Burkholderia cenocepacia (strain ATCC BAA-245 / DSM 16553 / LMG 16656 / NCTC 13227 / J2315 / CF5610) (Burkholderia cepacia (strain J2315))

Sub-pathway: UMP from uracil
Step 1 of 1: Uracil phosphoribosyltransferase, gene upp (BceJ2315_23470), UniProt B4E5R5, EC 2.4.2.9
  UMP + diphosphate = 5-phospho-alpha-D-ribose 1-diphosphate + uracil [RHEA:13017]
  Cofactors: Mg(2+)
  Regulation: Allosterically activated by GTP.
  Evidence for the pathway: by sequence model

Pathway: UMP biosynthesis via salvage pathway (pyrimidine metabolism) in Burkholderia cenocepacia (strain ATCC BAA-245 / DSM 16553 / LMG 16656 / NCTC 13227 / J2315 / CF5610) (Burkholderia cepacia (strain J2315)).
